EC 6.2.1.22: [citrate (pro-3S)-lyase] ligase (BRENDA)
Reaction: ATP + acetate + [citrate (pro-3S)-lyase](thiol form) = AMP + diphosphate + [citrate (pro-3S)-lyase](acetyl form)
Class: Ligases > Forming carbon-sulfur bonds > Acid-thiol ligases
Synonyms: Acetate:HS-citrate lyase ligase, Acetate:SH-citrate lyase ligase, citrate (pro-3S)-lyase ligase, citrate ligase, Citrate lyase acetylating enzyme, Citrate lyase ligase, Citrate lyase synthetase, [citrate (pro-3S)]-lyase ligase
MetaCyc pathways: citrate lyase activation

Protein:
- Lacrimispora sphenoides, Lacrimispora sphenoides C2 / DSM 614, Lactococcus lactis, [Clostridium] sporosphaeroides, Klebsiella aerogenes, Rubrivivax gelatinosus [Antranikian 1989, Antranikian 1985, Schmellenkamp 1974, Antranikian 1982, Antranikian 1978]
- DSM 1294; [Clostridium] sporosphaeroides [Quentmeier 1985]
- J1 strain, component of the citrate lyase cluster; Weissella paramesenteroides [Martin 1999]
- associated with citrate lyase; Lactococcus lactis subsp. lactis, Leuconostoc citrovorum [Kummel 1975]
- component of the citrate lyase cluster; Leuconostoc mesenteroides [Bekal 1998]

Natural substrates and products:
- ATP + acetate + citrate (pro-3S)-lyase -> ? (thiol form of (pro-3S)-lyase, enzyme converts the inactive thiol form of EC 4.1.3.6 into the active form. EC 4.1.3.6 is the enzyme responsible for the anaerobic utilization of citrate); Lactococcus lactis subsp. lactis, Lacrimispora sphenoides, Lacrimispora sphenoides C2 / DSM 614 [Kummel 1975, Antranikian 1985]

Substrates and products:
- AMP + diphosphate + acetyl adenylate -> ?; Klebsiella aerogenes [Schmellenkamp 1974]
- ATP + acetate + citrate (pro-3S)-lyase (thiol form) -> AMP + diphosphate + citrate(pro-3S)-lyase (acetyl form); Leuconostoc mesenteroides [Bekal 1998]
- ATP + acetate + citrate (pro-3S)-lyase -> AMP + diphosphate + citrate(pro-3S)-lyase; Weissella paramesenteroides [Martin 1999]
- ATP + acetate + citrate (pro-3S)-lyase -> AMP + diphosphate + citrate(pro-3S)-lyase (acetate and ATP can be replaced by acetyl adenylate); Klebsiella aerogenes [Schmellenkamp 1974]
- ATP + acetate + citrate (pro-3S)-lyase -> AMP + diphosphate + citrate(pro-3S)-lyase (highly specific, cannot react with citrate lyases from nonphototrophic microorganisms, e.g. Enterobacter aerogenes, Clostridium sphenoides or Streptococcus diacetilactis); Rubrivivax gelatinosus [Antranikian 1982]
- ATP + acetate + citrate (pro-3S)-lyase -> AMP + diphosphate + citrate(pro-3S)-lyase (no acetylation of the HS-lyase from Rhodopseudomonas gelatinosa and Klebsiella aerogenes; product: acetyl form); Lactococcus lactis subsp. lactis [Kummel 1975]
- ATP + acetate + citrate (pro-3S)-lyase -> AMP + diphosphate + citrate(pro-3S)-lyase (thiol form of (pro-3S)-lyase); Leuconostoc citrovorum, Lacrimispora sphenoides, [Clostridium] sporosphaeroides, Lactococcus lactis, Lacrimispora sphenoides C2 / DSM 614, Klebsiella aerogenes, Rubrivivax gelatinosus [Kummel 1975, Antranikian 1985, Schmellenkamp 1974, Antranikian 1982, Quentmeier 1985, Antranikian 1978]
- ATP + acetate + citrate (pro-3S)-lyase -> AMP + diphosphate + citrate(pro-3S)-lyase (thiol form of (pro-3S)-lyase; product: acetyl form); Lactococcus lactis subsp. lactis, Lacrimispora sphenoides [Kummel 1975, Antranikian 1989]
- ATP + acetate + citrate lyase -> AMP + diphosphate + acetyl-[citrate lyase]; Lacrimispora sphenoides, Rubrivivax gelatinosus [Antranikian 1989, Antranikian 1982]
- ATP + propionate + citrate (pro-3S)-lyase -> AMP + diphosphate + citrate(pro-3S)-lyase (thiol form of (pro-3S)-lyase, propionate at 47% of the activity relative to acetate); Rubrivivax gelatinosus [Antranikian 1982]
- CTP + acetate + citrate (pro-3S)-lyase -> CMP + diphosphate + citrate(pro-3S)-lyase (thiol form of (pro-3S)-lyase, CTP at 30% of the relative to ATP); Rubrivivax gelatinosus [Antranikian 1982]
- dATP + acetate + citrate (pro-3S)-lyase -> dAMP + diphosphate + citrate(pro-3S)-lyase (thiol form of (pro-3S)-lyase, dATP at 72% of the activity relative to ATP); Lacrimispora sphenoides, Lacrimispora sphenoides C2 / DSM 614 [Antranikian 1985]
- dTTP + acetate + citrate (pro-3S)-lyase -> dTMP + diphosphate + citrate(pro-3S)-lyase (thiol form of (pro-3S)-lyase, dTTP at 5% of the activity relative to ATP); Rubrivivax gelatinosus [Antranikian 1982]
- GTP + acetate + citrate (pro-3S)-lyase -> GMP + diphosphate + citrate(pro-3S)-lyase (thiol form of (pro-3S)-lyase, GTP at 43% of the activity of ATP); Rubrivivax gelatinosus [Antranikian 1982]
- ITP + acetate + citrate (pro-3S)-lyase -> IMP + diphosphate + citrate(pro-3S)-lyase (thiol form of (pro-3S)-lyase, ITP at 33% of the activity relative to ATP); Lacrimispora sphenoides, Lacrimispora sphenoides C2 / DSM 614 [Antranikian 1985]
- ITP + acetate + citrate (pro-3S)-lyase -> IMP + diphosphate + citrate(pro-3S)-lyase (thiol form of (pro-3S)-lyase, ITP at 46% of the activity relative to ATP); Rubrivivax gelatinosus [Antranikian 1982]
- UTP + acetate + citrate (pro-3S)-lyase -> UMP + diphosphate + citrate(pro-3S)-lyase (thiol form of (pro-3S)-lyase, UTP at 18% of the activity relative to ATP); Rubrivivax gelatinosus [Antranikian 1982]

Metals and ions:
- Mg2+ (not required, Km: 1.6 mM); Klebsiella aerogenes [Schmellenkamp 1974]
- Mg2+ (optimal Mg2+ concentration: 1.6-1.9 mM); Lacrimispora sphenoides [Antranikian 1985]
- Mg2+ (required, optimal concentration: 3 mM, inhibitory above 5 mM); Rubrivivax gelatinosus [Antranikian 1982]
- PO43- (activity is modulated by phosphorylation/dephosphorylation, active form of enzyme is phosphorylated); Lacrimispora sphenoides [Antranikian 1989, Antranikian 1985]

Inhibitors (-):
- AMP; Lacrimispora sphenoides [Antranikian 1985]

KM:
- 0.000037 mM for citrate lyase (sulfhydryl form); Rubrivivax gelatinosus [Antranikian 1982]
- 0.0008 mM for ATP; Klebsiella aerogenes [Schmellenkamp 1974]
- 0.00386 mM for citrate lyase (sulfhydryl form); Lacrimispora sphenoides [Antranikian 1989]
- 0.013 mM for acetyl adenylate; Klebsiella aerogenes [Schmellenkamp 1974]
- 0.14 mM for ATP; Rubrivivax gelatinosus [Antranikian 1982]
- 0.4 mM for ATP; Lacrimispora sphenoides [Antranikian 1985]
- 0.66 mM for acetate; Klebsiella aerogenes [Schmellenkamp 1974]
- 5 mM for acetate; Rubrivivax gelatinosus [Antranikian 1982]
- 66 mM for acetate; Lacrimispora sphenoides [Antranikian 1989]

Subunits:
- monomer (1 * 41690, SDS-PAGE); Rubrivivax gelatinosus [Antranikian 1982]
- monomer (1 * 56000, SDS-PAGE); Lacrimispora sphenoides [Antranikian 1985]

Molecular weight:
- 37500 Da (gel filtration, density gradient centrifugation); Rubrivivax gelatinosus [Antranikian 1982]
- 41690 Da (1 * 41690, SDS-PAGE); Rubrivivax gelatinosus [Antranikian 1982]
- 56000 Da (1 * 56000, SDS-PAGE); Lacrimispora sphenoides [Antranikian 1985]
- 58000 Da (gel filtration, sucrose density gradient centrifugation); Lacrimispora sphenoides [Antranikian 1985]

pH optimum:
- 7.2; Rubrivivax gelatinosus [Antranikian 1982]
- 7.6; Lacrimispora sphenoides [Antranikian 1985]

pH range:
- 6-8 (6: 50% of maximal activity, 8: 55% of maximal activity); Rubrivivax gelatinosus [Antranikian 1982]

Stability:
- stabilized by nucleotides, most potent stabilizer is ADP; Rubrivivax gelatinosus [Antranikian 1982]

Cloning:
- the gene citC, which encodes the citrate lyase ligase, is expressed as a subunit of the citCDFG cluster in Escherichia coli; Leuconostoc mesenteroides [Bekal 1998]

Purification:
- cannot be co-purified with the citrate lyase subunits; Leuconostoc mesenteroides [Bekal 1998]
- copurification of citrate lyase and citrate lyase ligase; Rubrivivax gelatinosus [Antranikian 1982]

Names used:
- citrate ligase; Weissella paramesenteroides [Martin 1999]

References:
[Kummel 1975] Kummel, A.; Behrens, G.; Gottschalk, G. Citrate lyase from Streptococcus diacetilactis. Association with its acetylating enzyme (1975), Arch. Microbiol., 102, 111-116.
[Antranikian 1989] Antranikian, G.; Gottschalk, G. Phosphorylation of citrate lyase ligase in Clostridium sphenoides and regulation of anaerobic citrate metabolism in other bacteria (1989), Biochimie, 71, 1029-1037.
[Antranikian 1985] Antranikian, G.; Herzberg, C.; Gottschalk, G. Covalent modification of citrate lyase ligase from Clostridium sphenoides by phosphorylation/dephosphorylation (1985), Eur. J. Biochem., 153, 413-420.
[Schmellenkamp 1974] Schmellenkamp, H.; Eggerer, H. Mechanism of enzymic acetylation of des-acetyl citrate lyase (1974), Proc. Natl. Acad. Sci. USA, 71, 1987-1991.
[Antranikian 1982] Antranikian, G.; Gottschalk, G. Copurification of citrate lyase and citrate lyase ligase from Rhodopseudomonas gelatinosa and subsequent separation of the two enzymes (1982), Eur. J. Biochem., 126, 43-47.
[Quentmeier 1985] Quentmeier, A.; Antranikian, G. Characterization of citrate lyase from Clostridium sporosphaeroides (1985), Arch. Microbiol., 141, 85-90.
[Antranikian 1978] Antranikian, G.; Giffhorn, F.; Gottschalk, G. Activation and inactivation of citrate lyase ligase from Rhodopseudomonas gelatinosa (1978), FEBS Lett., 88, 67-70.
[Bekal 1998] Bekal, S.; van Beeumen, J.; Samyn, B.; Garmyn, D.; Henini, S.; Divies, C.; Prevost, H. Purification of Leuconostoc mesenteroides citrate lyase and cloning and characterization of the citCDEFG gene cluster (1998), J. Bacteriol., 180, 647-654.
[Martin 1999] Martin, M.; Corrales, M.A.; de Mendoza, D.; Lopez, P.; Magni, C. Cloning and molecular characterization of the citrate utilization citMCDEFGRP cluster of Leuconostoc paramesenteroides (1999), FEMS Microbiol. Lett., 174, 231-238.